putative transcriptional regulator
KEGG ortholog K07729

Functional classification:
  KEGG Orthology (KO) > Brite Hierarchies > Protein families: genetic information processing > Transcription factors
  Transcription factors > Prokaryotic type > Helix-turn-helix > Other families

Genes in model organisms:
  Bacillus subtilis subsp. subtilis 168: ygzD
  Pseudomonas aeruginosa PAO1: PA4077

Cross-references:
  COG: COG1476
